Ortholog: 2-ketoarginine methyltransferase
KEGG ortholog K16215
Symbol: mrsA
EC: 2.1.1.243

## Functional classification
- KEGG Orthology (KO) > Not Included in Pathway or Brite > Unclassified: metabolism > Enzymes with EC numbers
- Enzymes > 2. Transferases > 2.1  Transferring one-carbon groups > 2.1.1  Methyltransferases > 2.1.1.243  5-guanidino-2-oxopentanoate (3R)-methyltransferase

## References
- Braun SD et al. Identification of the biosynthetic gene cluster for 3-methylarginine, a toxin produced by Pseudomonas syringae pv. syringae 22d/93. Appl Environ Microbiol 76:2500-8 (2010) PMID:20190091
